Reaction: O-phospho-L-serine (MNXM1094062) + 2-oxoglutarate (MNXM1368744) = 3-phosphooxypyruvate (MNXM541) + L-glutamate (MNXM741173)
Mass and charge balanced.
Compounds:
- O-phospho-L-serine (MNXM1094062; chebi:57524), C3H6NO6P, charge -2, SMILES [NH3+][C@@H](COP(=O)([O-])[O-])C(=O)[O-]
- 2-oxoglutarate (MNXM1368744; chebi:16810), C5H4O5, charge -2, SMILES O=C([O-])CCC(=O)C(=O)[O-]
- 3-phosphooxypyruvate (MNXM541; chebi:18110), C3H2O7P, charge -3, SMILES O=C([O-])C(=O)COP(=O)([O-])[O-]
- L-glutamate (MNXM741173; chebi:29985), C5H8NO4, charge -1, SMILES [NH3+][C@@H](CCC(=O)[O-])C(=O)[O-]

The same reaction in each source database:
- BiGG: 2-Oxoglutarate + O-Phospho-L-serine = 3-Phosphohydroxypyruvate + L-Glutamate
- BiGG: 2-Oxoglutarate + O-Phospho-L-serine = L-Glutamate + 3-Phosphohydroxypyruvate
- KEGG: O-Phospho-L-serine + 2-Oxoglutarate <=> 3-Phosphonooxypyruvate + L-Glutamate
- MetaCyc: O-phospho-L-serine + 2-oxoglutarate <=> L-glutamate + 3-phosphooxypyruvate
- Rhea: O-phospho-L-serine + 2-oxoglutarate = 3-phosphooxypyruvate + L-glutamate
- SABIO-RK: 2-Oxoglutarate + O-Phospho-L-serine = L-Glutamate + 3-Phosphohydroxypyruvate
- ModelSEED: 2-Oxoglutarate + phosphoserine = L-Glutamate + 3-Phosphonooxypyruvate
- VMH: L-glutamate + 3-phosphonatooxypyruvate(3-) => 2-Oxoglutarate + O-Phospho-L-serine

Names: Phosphoserine aminotransferase; Phosphoserine transaminase; 3-phosphoserine:2-oxoglutarate aminotransferase; 3-Phosphoserine:2-oxoglutarate aminotransferase; 3-O-phospho-L-serine:2-oxoglutarate aminotransferase; 3-phosphoserine aminotransferase; 3PHP transaminase; L-phosphoserine aminotransferase; O-phospho-L-serine:2-oxoglutarate aminotransferase; PSAT; PdxC; R04173; SerC; hydroxypyruvic phosphate-glutamic transaminase; phosphohydroxypyruvate transaminase; phosphohydroxypyruvic-glutamic transaminase; phosphoserine aminotransferase; phosphoserine transaminase; phosphoserine transaminase reversible; phosphoserinetransaminase; PSERTRANSAM-RXN.d
EC numbers: 2.6.1.52 (phosphoserine transaminase)
Source identifiers: BiGG PSAT, BiGG PSAT_m, BiGG PSERT, BiGG PSTA, KEGG R04173, MetaCyc PSERTRANSAM-RXN, Rhea 14329, SABIO-RK 3893, ModelSEED rxn02914, ModelSEED rxn20630, VMH PSERT
MetaNetX MNXR162393
